Complex relationship between PI3-K, mTOR and PKB signalling
Insights into the PI3-K-PKB-mTOR signalling pathway from small molecules. Richard M. Gunn, et al. J Chem Biol. 2008 Nov;1(1-4):49-62. PMC2698322, F3

The complex relationship between PI3-K, mTOR and PKB signalling

Automatic matches of the figure's words to Homo sapiens gene names (unchecked): PTEN, PDK1, RICTOR, MLST8, MTOR, TSC2, TSC1, RHEB
